Reaction: ATP + cdc2k <-> ADP + cdc2k-P (SABIO-RK)

Opisthokonta: non-specific serine/threonine protein kinase (EC 2.7.11.1), cdc2 (P04551). Source: Modeling the cell division cycle: cdc2 and cyclin interactions (PMID 1831270).
  - ATP + cdc2k => ADP + cdc2k-P